Category: Long QT Syndrome
Organism: Homo sapiens
Source: DisGeNet, disease

Members (22):
1. AKAP9, ALG10, ANK2, CACNA1C, CALM1, CALM2, CALM3, CAV3, CYP1A1, KCNE1, KCNE2, KCNH2, KCNJ2, KCNJ5, KCNQ1, NOS1AP, POMC, PTEN, RYR2, SCN4B, SCN5A, SNTA1